Pathway: iron-sulfur cluster biosynthesis
Organism: Proteus mirabilis (strain HI4320)

Class: Cofactor biosynthesis

Member: Cysteine desulfurase IscS, gene iscS (PMI1860), UniProt B4EZU8, EC 2.8.1.7
  (sulfur carrier)-H + L-cysteine = (sulfur carrier)-SH + L-alanine [RHEA:43892]
  Cofactors: pyridoxal 5'-phosphate
  Location: Cytoplasm
  Function: Master enzyme that delivers sulfur to a number of partners involved in Fe-S cluster assembly, tRNA modification or cofactor biosynthesis. Catalyzes the removal of elemental sulfur atoms from cysteine to produce alanine. Functions as a sulfur delivery protein for Fe-S cluster synthesis onto IscU, an Fe-S scaffold assembly protein, as well as other S acceptor proteins.
  Evidence for the pathway: by sequence model
